Curated chemical-gene interactions, Comparative Toxicogenomics Database
Organism: Homo sapiens

The compound results in increased expression of protein:
- CDKN1B (PMID 17475810)

Interactions in context:
- the compound inhibits the reaction [[Tetradecanoylphorbol Acetate co-treated with Ionomycin] results in increased expression of IFNG mRNA] (PMID 17475810)
- the compound inhibits the reaction [[Tetradecanoylphorbol Acetate co-treated with Ionomycin] results in increased expression of IL5 mRNA] (PMID 17475810)

Effects on cell and tissue processes:
- the compound results in increased cell quiescence, in HeLa Cells (PMID 17475810)
- [the compound results in increased cell quiescence] which results in decreased degradation of CDKN1B protein, in HeLa Cells (PMID 17475810)
- [the compound results in decreased positive regulation of T cell receptor signaling pathway] which results in decreased positive regulation of activated T cell proliferation, in T-Lymphocytes, Cells, Cultured (PMID 17475810)
- the compound inhibits the reaction [[Tetradecanoylphorbol Acetate co-treated with Ionomycin] results in increased positive regulation of calcineurin-NFAT signaling cascade], in Jurkat Cells (PMID 17475810)
- [the compound results in decreased positive regulation of T cell receptor signaling pathway] which results in decreased positive regulation of calcineurin-NFAT signaling cascade, in T-Lymphocytes, Cells, Cultured (PMID 17475810)
- the compound results in decreased positive regulation of G1/S transition of mitotic cell cycle, in Jurkat Cells (PMID 17475810)
- [the compound results in decreased positive regulation of T cell receptor signaling pathway] which results in decreased positive regulation of T cell cytokine production, in T-Lymphocytes, Cells, Cultured (PMID 17475810)
- the compound results in decreased positive regulation of T cell receptor signaling pathway, in T-Lymphocytes, Cells, Cultured (PMID 17475810)
- [the compound results in decreased positive regulation of T cell receptor signaling pathway] which results in decreased expression of IFNG mRNA, in T-Lymphocytes, Cells, Cultured (PMID 17475810)
- [the compound results in decreased positive regulation of T cell receptor signaling pathway] which results in decreased expression of IL5 mRNA, in T-Lymphocytes, Cells, Cultured (PMID 17475810)
- [the compound results in decreased positive regulation of T cell receptor signaling pathway] which results in decreased secretion of IFNG protein, in T-Lymphocytes, Cells, Cultured (PMID 17475810)
- [the compound results in decreased positive regulation of T cell receptor signaling pathway] which results in decreased secretion of IL4 protein, in T-Lymphocytes, Cells, Cultured (PMID 17475810)
- [the compound results in decreased positive regulation of T cell receptor signaling pathway] which results in decreased secretion of IL5 protein, in T-Lymphocytes, Cells, Cultured (PMID 17475810)
- [the compound results in decreased positive regulation of T cell receptor signaling pathway] which results in decreased secretion of TNF protein, in T-Lymphocytes, Cells, Cultured (PMID 17475810)

Compound: 2-hydroxy-4-(2,2,3,3,3-pentafluoropropoxy)benzoic acid (MeSH C522458)
